RHEA:24813: branched-chain-amino-acid transaminase

Enzyme classification: EC 2.6.1.42, branched-chain-amino-acid transaminase
Equation: L-valine + 2-oxoglutarate = 3-methyl-2-oxobutanoate + L-glutamate
Left side:
- L-valine [L-valine zwitterion]: CHEBI:57762; formula C5H11NO2, charge 0; SMILES CC(C)[C@H]([NH3+])C(=O)[O-]
- 2-oxoglutarate [2-oxoglutarate(2−)]: CHEBI:16810; formula C5H4O5, charge -2; SMILES O=C([O-])CCC(=O)C(=O)[O-]
Right side:
- 3-methyl-2-oxobutanoate: CHEBI:11851; formula C5H7O3, charge -1; SMILES CC(C)C(=O)C(=O)[O-]
- L-glutamate [L-glutamate(1−)]: CHEBI:29985; formula C5H8NO4, charge -1; SMILES [NH3+][C@@H](CCC(=O)[O-])C(=O)[O-]
Reaction SMILES (left to right): CC(C)[C@H]([NH3+])C(=O)[O-].O=C([O-])CCC(=O)C(=O)[O-]>>CC(C)C(=O)C(=O)[O-].[NH3+][C@@H](CCC(=O)[O-])C(=O)[O-]
Status: approved, chemically balanced.
Gene Ontology function: GO:0052655 L-valine:2-oxoglutarate transaminase activity
Cross-references: Reactome R-HSA-70724.7; Reactome R-HSA-508179.5; EcoCyc BRANCHED-CHAINAMINOTRANSFERVAL-RXN; MetaCyc BRANCHED-CHAINAMINOTRANSFERVAL-RXN; KEGG R01214

Enzymes curated in Swiss-Prot (59 proteins, 49 organisms):
- Arabidopsis thaliana (Mouse-ear cress): BCAT1, Branched-chain-amino-acid aminotransferase 1, mitochondrial (Q93Y32); BCAT5, Branched-chain-amino-acid aminotransferase 5, chloroplastic (Q9FYA6); BCAT6, Branched-chain-amino-acid aminotransferase 6 (Q9LPM9); BCAT3, Branched-chain-amino-acid aminotransferase 3, chloroplastic (Q9M401; experimental; PMID:18162591); BCAT2, Branched-chain-amino-acid aminotransferase 2, chloroplastic (Q9M439; experimental; PMID:18318836)
- Homo sapiens (Human): BCAT2, Branched-chain-amino-acid aminotransferase, mitochondrial (O15382; experimental; PMID:8702755); BCAT1, Branched-chain-amino-acid aminotransferase, cytosolic (P54687; physiological direction left-to-right; by similarity)
- Humulus lupulus (European hop): BCAT2, Branched-chain amino acid aminotransferase 2, chloroplastic (K7QHS5; experimental; PMID:23347725); BCAT1, Branched-chain amino acid aminotransferase 1, mitochondrial (K7QKH1; experimental; PMID:23347725)
- Rattus norvegicus (Rat): Bcat2, Branched-chain-amino-acid aminotransferase, mitochondrial (O35854; physiological direction left-to-right; experimental; PMID:8381418, PMID:9165094); Bcat1, Branched-chain-amino-acid aminotransferase, cytosolic (P54690; physiological direction left-to-right; experimental; PMID:8381418)
- Schizosaccharomyces pombe (strain 972 / ATCC 24843) (Fission yeast): eca39, Branched-chain-amino-acid aminotransferase, mitochondrial (O14370; experimental; PMID:9483807)
- Aquifex aeolicus (strain VF5): ilvE, Probable branched-chain-amino-acid aminotransferase (O67733)
- Archaeoglobus fulgidus (strain ATCC 49558 / DSM 4304 / JCM 9628 / NBRC 100126 / VC-16): ilvE, Putative branched-chain-amino-acid aminotransferase (O29329)
- Bacillus subtilis (strain 168): ilvE, Branched-chain-amino-acid transaminase 1 (O31461); ilvK, Branched-chain-amino-acid aminotransferase 2 (P39576)
- Bos taurus (Bovine): BCAT2, Branched-chain-amino-acid aminotransferase, mitochondrial (Q5EA40; by similarity)
- Caenorhabditis elegans: bcat-1, Branched-chain-amino-acid aminotransferase, cytosolic (P54688; curator inference; PMID:26620638)
- Dictyostelium discoideum (Social amoeba): bcaA, Branched-chain-amino-acid aminotransferase (Q54N47; physiological direction left-to-right; by similarity)
- Escherichia coli (strain K12): ilvE, Branched-chain-amino-acid aminotransferase (P0AB80)
- Escherichia coli O157:H7: ilvE, Branched-chain-amino-acid aminotransferase (P0AB82)
- Escherichia coli O6:H1 (strain CFT073 / ATCC 700928 / UPEC): ilvE, Branched-chain-amino-acid aminotransferase (P0AB81)
- Haemophilus influenzae (strain ATCC 51907 / DSM 11121 / KW20 / Rd): ilvE, Branched-chain-amino-acid aminotransferase (P54689)
- Helicobacter pylori (strain ATCC 700392 / 26695) (Campylobacter pylori): ilvE, Branched-chain-amino-acid aminotransferase (O26004)
- Helicobacter pylori (strain J99 / ATCC 700824) (Campylobacter pylori J99): ilvE, Branched-chain-amino-acid aminotransferase (Q9ZJF1)
- Methanocaldococcus jannaschii (strain ATCC 43067 / DSM 2661 / JAL-1 / JCM 10045 / NBRC 100440) (Methanococcus jannaschii): ilvE, Putative branched-chain-amino-acid aminotransferase (Q58414)
- Methanothermobacter thermautotrophicus (strain ATCC 29096 / DSM 1053 / JCM 10044 / NBRC 100330 / Delta H) (Methanobacterium thermoautotrophicum): ilvE, Putative branched-chain-amino-acid aminotransferase (O27481)
- Monosiga brevicollis (Choanoflagellate): 37018, Branched-chain-amino-acid aminotransferase (A9UZ24)
- Mus musculus (Mouse): Bcat2, Branched-chain-amino-acid aminotransferase, mitochondrial (O35855; curator inference; PMID:14755340); Bcat1, Branched-chain-amino-acid aminotransferase, cytosolic (P24288; physiological direction left-to-right; by similarity)
- Mycobacterium leprae (strain TN): ilvE, Probable branched-chain-amino-acid aminotransferase (O32954)
- Mycobacterium tuberculosis (strain ATCC 25618 / H37Rv): ilvE, Branched-chain-amino-acid aminotransferase (P9WQ75)
- Mycobacterium tuberculosis (strain CDC 1551 / Oshkosh): ilvE, Branched-chain-amino-acid aminotransferase (P9WQ74)
- Mycolicibacterium smegmatis (strain ATCC 700084 / mc(2)155) (Mycobacterium smegmatis): ilvE, Branched-chain-amino-acid aminotransferase (A0R066)
- Nematostella vectensis (Starlet sea anemone): v1g246094, Branched-chain-amino-acid aminotransferase (A7SLW1)
- Ovis aries (Sheep): BCAT1, Branched-chain-amino-acid aminotransferase, cytosolic (Q9GKM4; physiological direction left-to-right; by similarity)
- Pongo abelii (Sumatran orangutan) (Pongo pygmaeus abelii): BCAT2, Branched-chain-amino-acid aminotransferase, mitochondrial (Q5REP0; by similarity)
- Pseudomonas aeruginosa (strain ATCC 15692 / DSM 22644 / CIP 104116 / JCM 14847 / LMG 12228 / 1C / PRS 101 / PAO1): ilvE, Branched-chain-amino-acid aminotransferase (O86428)
- Rickettsia bellii (strain RML369-C): ilvE, Probable branched-chain-amino-acid aminotransferase (Q1RIJ2)
- Rickettsia conorii (strain ATCC VR-613 / Malish 7): ilvE, Probable branched-chain-amino-acid aminotransferase (Q92I26)
- Rickettsia felis (strain ATCC VR-1525 / URRWXCal2) (Rickettsia azadi): ilvE, Probable branched-chain-amino-acid aminotransferase (Q4ULR3)
- Rickettsia prowazekii (strain Madrid E): ilvE, Probable branched-chain-amino-acid aminotransferase (O05970)
- Rickettsia typhi (strain ATCC VR-144 / Wilmington): ilvE, Probable branched-chain-amino-acid aminotransferase (Q9AKE5)
- Saccharomyces cerevisiae (strain ATCC 204508 / S288c) (Baker's yeast): BAT1, Branched-chain-amino-acid aminotransferase, mitochondrial (P38891; physiological direction right-to-left; curator inference; PMID:8798704); BAT2, Branched-chain-amino-acid aminotransferase, cytosolic (P47176; physiological direction left-to-right; curator inference; PMID:8798704)
- Salmonella typhi: ilvE, Branched-chain-amino-acid aminotransferase (P0A1A6)
- Salmonella typhimurium (strain LT2 / SGSC1412 / ATCC 700720): ilvE, Branched-chain-amino-acid aminotransferase (P0A1A5)
- Staphylococcus aureus (strain COL): ilvE, Probable branched-chain-amino-acid aminotransferase (Q5HIC1)
- Staphylococcus aureus (strain MRSA252): ilvE, Probable branched-chain-amino-acid aminotransferase (Q6GJB4)
- Staphylococcus aureus (strain MSSA476): ilvE, Probable branched-chain-amino-acid aminotransferase (Q6GBT3)
- Staphylococcus aureus (strain MW2): ilvE, Probable branched-chain-amino-acid aminotransferase (P63513)
- Staphylococcus aureus (strain Mu50 / ATCC 700699): ilvE, Probable branched-chain-amino-acid aminotransferase (P63512)
- Staphylococcus aureus (strain N315): ilvE, Probable branched-chain-amino-acid aminotransferase (P99138)
- Staphylococcus epidermidis (strain ATCC 12228 / FDA PCI 1200): ilvE, Probable branched-chain-amino-acid aminotransferase (Q8CQ78)
- Staphylococcus epidermidis (strain ATCC 35984 / DSM 28319 / BCRC 17069 / CCUG 31568 / BM 3577 / RP62A): ilvE, Probable branched-chain-amino-acid aminotransferase (Q5HRJ8)
- Streptomyces coelicolor (strain ATCC BAA-471 / A3(2) / M145): ilvE, Probable branched-chain-amino-acid aminotransferase (O86505)
- Sus scrofa (Pig): BCAT2, Branched-chain-amino-acid aminotransferase, mitochondrial (O19098; by similarity)
- Synechocystis sp. (strain ATCC 27184 / PCC 6803 / Kazusa): ilvE, Probable branched-chain-amino-acid aminotransferase (P54691)
- Thermotoga maritima (strain ATCC 43589 / DSM 3109 / JCM 10099 / NBRC 100826 / MSB8): ilvE, Probable branched-chain-amino-acid aminotransferase (P74921)

Literature: PMID:5922965, PMID:4968655, PMID:13034817, PMID:4979711, PMID:5943594
